Reaction: H2O + 2-Aminobenzoyl-ALRFSKQ-N-(2,4-dinitrophenyl)ethylenediamine <-> 2-Aminobenzoyl-ALR + FSKQ-N-(2,4-dinitrophenyl)ethylenediamine (SABIO-RK)
MetaNetX Reaction: MNXR130640

Trypanosoma cruzi: cruzipain (EC 3.4.22.51).
  H2O + 2-Aminobenzoyl-ALRFSKQ-N-(2,4-dinitrophenyl)ethylenediamine => 2-Aminobenzoyl-ALR + FSKQ-N-(2,4-dinitrophenyl)ethylenediamine; rate law Michaelis-Menten; recombinant; pH 6.5, 30 °C; Km(2-Aminobenzoyl-ALRFSKQ-N-(2,4-dinitrophenyl)ethylenediamine) 4.4e-06 M, kcat 4.5 s^-1, kcat/Km(2-Aminobenzoyl-ALRFSKQ-N-(2,4-dinitrophenyl)ethylenediamine) 1.023e+06 M^-1 s^-1
  2-Aminobenzoyl-ALRFSKQ-N-(2,4-dinitrophenyl)ethylenediamine + H2O => FSKQ-N-(2,4-dinitrophenyl)ethylenediamine + 2-Aminobenzoyl-ALR; rate law Michaelis-Menten; recombinant; pH 6.5, 30 °C; kcat/Km(2-Aminobenzoyl-ALRFSKQ-N-(2,4-dinitrophenyl)ethylenediamine) 7.33e+05 M^-1 s^-1, kcat 7.7 s^-1, Km(2-Aminobenzoyl-ALRFSKQ-N-(2,4-dinitrophenyl)ethylenediamine) 1.05e-05 M